Organism: Escherichia coli (strain K12 / MC4100 / BW2952)

Sub-pathway: precorrin-2 from uroporphyrinogen III
Step 1 of 1: Siroheme synthase, gene cysG (BWG_3060), UniProt C4ZUM4, EC 2.1.1.107, 1.3.1.76, 4.99.1.4
  uroporphyrinogen III + 2 S-adenosyl-L-methionine = precorrin-2 + 2 S-adenosyl-L-homocysteine + H(+) [RHEA:32459]
  precorrin-2 + NAD(+) = sirohydrochlorin + NADH + 2 H(+) [RHEA:15613]
  siroheme + 2 H(+) = sirohydrochlorin + Fe(2+) [RHEA:24360]
  Function: Multifunctional enzyme that catalyzes the SAM-dependent methylations of uroporphyrinogen III at position C-2 and C-7 to form precorrin-2 via precorrin-1. Then it catalyzes the NAD-dependent ring dehydrogenation of precorrin-2 to yield sirohydrochlorin. Finally, it catalyzes the ferrochelation of sirohydrochlorin to yield siroheme.
  Evidence for the pathway: by sequence model

Sub-pathway: sirohydrochlorin from precorrin-2
Step 1 of 1: Siroheme synthase, gene cysG (BWG_3060), UniProt C4ZUM4, EC 2.1.1.107, 1.3.1.76, 4.99.1.4
  uroporphyrinogen III + 2 S-adenosyl-L-methionine = precorrin-2 + 2 S-adenosyl-L-homocysteine + H(+) [RHEA:32459]
  precorrin-2 + NAD(+) = sirohydrochlorin + NADH + 2 H(+) [RHEA:15613]
  siroheme + 2 H(+) = sirohydrochlorin + Fe(2+) [RHEA:24360]
  Function: Multifunctional enzyme that catalyzes the SAM-dependent methylations of uroporphyrinogen III at position C-2 and C-7 to form precorrin-2 via precorrin-1. Then it catalyzes the NAD-dependent ring dehydrogenation of precorrin-2 to yield sirohydrochlorin. Finally, it catalyzes the ferrochelation of sirohydrochlorin to yield siroheme.
  Evidence for the pathway: by sequence model

Sub-pathway: siroheme from sirohydrochlorin
Step 1 of 1: Siroheme synthase, gene cysG (BWG_3060), UniProt C4ZUM4, EC 2.1.1.107, 1.3.1.76, 4.99.1.4
  uroporphyrinogen III + 2 S-adenosyl-L-methionine = precorrin-2 + 2 S-adenosyl-L-homocysteine + H(+) [RHEA:32459]
  precorrin-2 + NAD(+) = sirohydrochlorin + NADH + 2 H(+) [RHEA:15613]
  siroheme + 2 H(+) = sirohydrochlorin + Fe(2+) [RHEA:24360]
  Evidence for the pathway: by sequence model

Pathway: siroheme biosynthesis (porphyrin-containing compound metabolism) in Escherichia coli (strain K12 / MC4100 / BW2952).
